MNXR172355: meprin A

Reaction: Ser-Pro-Npa-Arg (MNXM1099798) + 2ABz-Arg-Pro-Gly-Phe (MNXM1099830) = 2ABz-Arg-Pro-Gly-Phe-Ser-Pro-Npa-Arg (MNXM1099831) + H2O (WATER)
Not balanced or not checked.
EC numbers: 3.4.24.18 (meprin A)

The same reaction in each source database:
- SABIO-RK 14497: H2O + 2ABz-Arg-Pro-Gly-Phe-Ser-Pro-Npa-Arg = Ser-Pro-Npa-Arg + 2ABz-Arg-Pro-Gly-Phe
